AMP biosynthesis via salvage pathway in Shewanella baltica (strain OS195)

Class: Purine metabolism

Sub-pathway: AMP from ADP
Step 1 of 1: Adenylate kinase, gene adk (Sbal195_2661), UniProt A9L567, EC 2.7.4.3
  AMP + ATP = 2 ADP [RHEA:12973]
  Location: Cytoplasm
  Function: Catalyzes the reversible transfer of the terminal phosphate group between ATP and AMP. Plays an important role in cellular energy homeostasis and in adenine nucleotide metabolism.
  Evidence for the pathway: by sequence model

Sub-pathway: AMP from adenine
Step 1 of 1: Adenine phosphoribosyltransferase, gene apt (Sbal195_2691), UniProt A9L5S5, EC 2.4.2.7
  AMP + diphosphate = 5-phospho-alpha-D-ribose 1-diphosphate + adenine [RHEA:16609]
  Location: Cytoplasm
  Function: Catalyzes a salvage reaction resulting in the formation of AMP, that is energically less costly than de novo synthesis.
  Evidence for the pathway: by sequence model
